aminolevulinate transaminase
Rhea reaction RHEA:12480

Enzyme classification: EC 2.6.1.43, aminolevulinate transaminase
Equation: 5-aminolevulinate + pyruvate = 4,5-dioxopentanoate + L-alanine
Left side:
- 5-aminolevulinate [5-ammoniolevulinate]: CHEBI:356416; formula C5H9NO3, charge 0; SMILES [NH3+]CC(=O)CCC(=O)[O-]
- pyruvate: CHEBI:15361; formula C3H3O3, charge -1; SMILES CC(=O)C(=O)[O-]
Right side:
- 4,5-dioxopentanoate: CHEBI:58055; formula C5H5O4, charge -1; SMILES O=CC(=O)CCC(=O)[O-]
- L-alanine [L-alanine zwitterion]: CHEBI:57972; formula C3H7NO2, charge 0; SMILES C[C@H]([NH3+])C(=O)[O-]
Reaction SMILES (left to right): [NH3+]CC(=O)CCC(=O)[O-].CC(=O)C(=O)[O-]>>[H]C(=O)C(=O)CCC(=O)[O-].C[C@H]([NH3+])C(=O)[O-]
Status: approved, chemically balanced.
Gene Ontology function: GO:0047665 aminolevulinate:pyruvate transaminase activity
Cross-references: MetaCyc AMINOLEVULINATE-AMINOTRANSFERASE-RXN; KEGG R02271

Literature: PMID:13938132, PMID:13898421
